MNXR120652: reaction in the MetaNetX namespace

Reaction: 2-(2,4-dichloro-5-oxofuran-2-yl)propanoate (MNXM164094) = 2-Chloro-5-methyl-cis-dienelactone (MNXM6064) + chloride (MNXM735978)
Mass and charge balanced.
Compounds:
- 2-(2,4-dichloro-5-oxofuran-2-yl)propanoate (MNXM164094; metacycM:CPD-18475), C7H5Cl2O4, charge -1, SMILES CC(C(=O)[O-])C1(Cl)C=C(Cl)C(=O)O1
- 2-Chloro-5-methyl-cis-dienelactone (MNXM6064; chebi:81655), C7H5ClO4, charge 0, SMILES C/C(C(=O)O)=C1/C=C(Cl)C(=O)O1
- chloride (MNXM735978; chebi:17996), Cl, charge -1, SMILES [Cl-]

The same reaction in each source database:
- MetaCyc RXN-17090: 2-(2,4-dichloro-5-oxofuran-2-yl)propanoate => 2-chloro-5-methyl-dienelactone + chloride + H+
- ModelSEED rxn47375: 2-(2,4-dichloro-5-oxofuran-2-yl)propanoate = H+ + Cl- + 2-Chloro-5-methyl-cis-dienelactone
